# FLRT signalling
Organism: Homo sapiens
Source: CellChatDB v2

Ligand -> receptor pairs (+ joins subunits):
- FLRT1 -> FLRT1 (cell-cell contact; PMID 27091502)
- FLRT2 -> FLRT2 (cell-cell contact; PMID 27091502)
- FLRT3 -> FLRT3 (cell-cell contact; PMID 27091502)

Ligand-side genes: FLRT1 (Leucine-rich repeat transmembrane protein FLRT1); FLRT2 (Leucine-rich repeat transmembrane protein FLRT2); FLRT3 (Leucine-rich repeat transmembrane protein FLRT3)
Receptor genes: FLRT1 (Leucine-rich repeat transmembrane protein FLRT1); FLRT2 (Leucine-rich repeat transmembrane protein FLRT2); FLRT3 (Leucine-rich repeat transmembrane protein FLRT3)